TBKBP1: innate immunity interactions
Curated in InnateDB. Organism: Homo sapiens.

- Complex of 10 interactors (physical association). anti tag coimmunoprecipitation, epithelial cell, embryonic kidney cell line, PMID 21903422
- Complex of 22 interactors (physical association). anti tag coimmunoprecipitation, epithelial cell, embryonic kidney cell line, PMID 21903422
- Complex of 9 interactors (physical association). anti tag coimmunoprecipitation, epithelial cell, embryonic kidney cell line, PMID 21903422
- IKBKE interacts with TBKBP1 (physical association). coimmunoprecipitation, embryonic kidney cell line, PMID 17568778
- TBK1 interacts with TBKBP1 (physical association). pull down, PMID 17568778; anti tag coimmunoprecipitation, PMID 17568778; coimmunoprecipitation, embryonic kidney cell line, PMID 17568778; affinity chromatography technology, PMID 14743216; affinity chromatography technology, PMID 21903422; tandem affinity purification, PMID 14743216; affinity chromatography technology, PMID 17568778; affinity chromatography technology, PMID 23286385
- TBKBP1 interacts with CALCOCO2 (physical association). coimmunoprecipitation, epithelial cell, embryonic kidney cell line, PMID 19820708; affinity chromatography technology, PMID 19820708; affinity chromatography technology, PMID 21903422